Text mining of the figure suggests these Homo sapiens genes: FZD6, APC, GSK3B, STAT3, CTNNB1, TCF4
Text mining of the figure suggests these Mus musculus genes: Fzd6, Apc, Gsk3b, Stat3, Ctnnb1, Tcf4, pn

Caption: Wnt/β-catenin signalling is active in PN, but inactive in MES GBM, and upregulates expression of miR-125b and miR-20b that in turn repress APC and FZD6 to sustain Wnt/β-catenin signalling, thereby leading to cell growth and self-renewal of PN GSCs. FZD6 acts as a negative regulator of Wnt/β-catenin signalling by activating the CaMKII–TAK1–NLK pathway, which promotes STAT3 and NF-κB signalling that are critical for the MES-associated phenotype. Targeting differentially enriched signalling pathways in PN versus MES GBM effectively inhibits distinct GBM subtypes.
Paper: A regulatory circuit of miR-125b/miR-20b and Wnt signalling controls glioblastoma phenotypes through FZD6-modulated pathways. Tianzhi Huang, et al. Nat Commun. 2016;7:12885. PMC5059456, F9
Pathway figure: Regulatory circuit of miR-125b/miR-20b and Wnt signalling controls glioblastoma phenotypes through FZD6-modulated pathways
